# 3-sulfopropionaldehyde reductase
KEGG ortholog K28638
Symbol: hpfD
EC: 1.1.1.-

Reactions catalysed:
3-Oxopropane-1-sulfonate + NADH + H+ <=> 3-Hydroxypropane-1-sulfonate + NAD+ (R13571)

Pathways:
Sulfoquinovose metabolism (map00566)
